Published model iRS1563: Reactions with no subsystem (part 1 of 2)
Organism: Zea mays
197 reactions and 211 genes.

1. 6-hydroxynicotinate,hydrogen-donor:oxygen oxidoreductase (3-hydroxylating, decarboxylating)
   Oxygen + 2 6-Hydroxynicotinate → 2 CO2 + 2 2,5-Dihydroxypyridine  (cytoplasm)
   Genes: LOC100279574 [GRMZM2G113033] and LOC100279574 [GRMZM2G113033] and LOC100279574 [GRMZM2G113033] and LOC100279574 [GRMZM2G113033] and GRMZM2G448344

2. 2,5-Dihydroxypyridine:oxygen 5,6-oxidoreductase
   H2O + Oxygen + 2,5-Dihydroxypyridine → Formate + 2 H+ + Maleamate  (cytoplasm)
   Genes: LOC100192102 [GRMZM2G124434]

3. Formyl-L-methionyl peptide amidohydrolase
   H2O + Formyl-L-methionyl peptide ⇌ Formate + Methionyl peptide  (cytoplasm)
   Genes: AC213654.3_FG002 [AC213654_DOT_3_FG002]

4. 4-(4-Deoxy-beta-D-gluc-4-enuronosyl)-D-galacturonate lyase
   4-(4-Deoxy-beta-D-gluc-4-enuronosyl)-D-galacturonate ⇌ 2 5-Dehydro-4-deoxy-D-glucuronate  (cytoplasm)
   Genes: LOC100283590 [GRMZM2G007489]

5. Reduced ferredoxin:dinitrogen oxidoreductase (ATP-hydrolysing)
   2 H+ + 2 electron ⇌ Hydrogen  (cytoplasm)
   Genes: LOC100284572 [GRMZM2G146437]

6. hydrogen:ferredoxin oxidoreductase; reduced ferredoxin:H+ oxidoreductase
   2 H+ + 2 Reduced ferredoxin ⇌ 2 Oxidized ferredoxin + Hydrogen  (cytoplasm)
   Genes: LOC542686 [GRMZM2G149317]

7. Reduced ferredoxin:dinitrogen oxidoreductase (ATP-hydrolysing)
   5 H2O + 5 ATP + 3 Reduced ferredoxin ⇌ 5 ADP + 5 Orthophosphate + 10 H+ + 3 Oxidized ferredoxin  (cytoplasm)
   Genes: LOC100284572 [GRMZM2G146437]

8. Hydrogen-sulfide:ferredoxin oxidoreductase
   H2O + Oxidized ferredoxin + Selenide ⇌ Reduced ferredoxin + Selenite  (cytoplasm)
   Genes: LOC100272556 [GRMZM2G130375] or GRMZM2G032496

9. Ferrocytochrome c2:oxygen oxidoreductase
   Oxygen + 4 Ferrocytochrome c2 ⇌ 2 H2O + 4 Ferricytochrome c2  (plastid)
   Genes: LOC100274274 [GRMZM2G140817] or LOC100274274 [GRMZM2G140817] or LOC100274274 [GRMZM2G140817] or LOC100382613 [GRMZM2G134270] or LOC100191562 [GRMZM2G065635] or GRMZM2G454425

10. Phosphoprotein phosphohydrolase
   H2O + Phosphoprotein ⇌ Orthophosphate + Protein  (cytoplasm)
   Genes: LOC100193519 [GRMZM2G070422] and GRMZM2G125052

11. S-Adenosyl-L-methionine hydrolase
   H2O + S-Adenosyl-L-methionine ⇌ 5'-Methylthioadenosine + L-Homoserine  (cytoplasm)
   Genes: LOC100284799 [GRMZM2G407044]

12. NADH:acceptor oxidoreductase
   NADH + Hydrogen-acceptor + H+ ⇌ NAD+ + Hydrogen-donor  (plastid)
   Genes: LOC100193894 [GRMZM2G397055] or LOC100193894 [GRMZM2G397055] or LOC100193894 [GRMZM2G397055] or GRMZM2G379044

13. L-lysine:NAD+ oxidoreductase (deaminating, cyclizing)
   NAD+ + L-Lysine + 2 H+ ⇌ NADH + NH3 + delta1-Piperideine-2-carboxylate  (cytoplasm)

14. rxn05850
   L-Lysine ⇌ 4 H+ + L-Pipecolate  (cytoplasm)
   Genes: (LOC100193894 [GRMZM2G397055] and LOC542363 [GRMZM2G442658]) or LOC100193894 [GRMZM2G397055] or LOC100383565 [GRMZM2G152975] or LOC100193894 [GRMZM2G397055] or (GRMZM2G379044 and LOC100272357 [GRMZM2G152981])

15. S-Adenosyl-L-methionine:tRNA guanine N2-methyltransferase; S-Adenosyl-L-methionine:tRNA (guanine-N2-)-methyltransferase
   S-Adenosyl-L-methionine + tRNA guanine ⇌ S-Adenosyl-L-homocysteine + tRNA containing N2-methylguanine  (mitochondrion)
   Genes: LOC100191523 [GRMZM2G113873]

16. methanol:hydrogen-peroxide oxidoreductase
   H2O2 + Methanol → H2O + Formaldehyde  (cytoplasm)

17. R06512_c
   NADH + Oxygen + H+ + 1-Methylxanthine ⇌ H2O + NAD+ + Formaldehyde + Xanthine  (cytoplasm)
   Genes: lox10 [GRMZM2G015419]

18. ATP:D-fructose 6-phosphotransferase
   ATP + D-Fructose ⇌ ADP + 2 H+ + D-Fructose 6-phosphate  (cytoplasm)
   Genes: LOC100282855 [GRMZM2G167085]

19. beta-D-fructose-2,6-bisphosphate 2-phosphohydrolase
   H2O + beta-D-Fructose 2,6-bisphosphate ⇌ Orthophosphate + D-Fructose 6-phosphate  (cytoplasm)
   Genes: LOC100282128 [GRMZM2G332976]

20. D-glucose-6-phosphate aldose-ketose-isomerase
   D-Glucose 6-phosphate ⇌ D-Fructose 6-phosphate  (cytoplasm)
   Genes: LOC100274355 [GRMZM2G016958] or GRMZM2G001314 or LOC100274316 [GRMZM2G090779]

21. R00840_c
   Inositol 1-phosphate ⇌ D-Glucose 6-phosphate  (cytoplasm)
   Genes: LOC100284826 [GRMZM2G064695]

22. sn-glycerol 3-phosphate:quinone oxidoreductase
   Glycerone phosphate + p-Benzenediol → sn-Glycerol 3-phosphate + p-Benzoquinone  (cytoplasm)
   Genes: LOC100193372 [GRMZM2G302045]

23. sn-glycerol-3-phosphate:NADP+ 1-oxidoreductase
   NADP+ + sn-Glycerol 3-phosphate → NADPH + H+ + D-Glyceraldehyde 3-phosphate  (cytoplasm)

24. rxn01963
   Pyruvate + D-Glyceraldehyde 3-phosphate → 5-(2-Hydroxyethyl)-4-methylthiazole  (cytoplasm)
   Genes: ((AC191387.3_FG009 [AC191387_DOT_3_FG009] or AC191387.3_FG009 [AC191387_DOT_3_FG009]) or (LOC100381818 [GRMZM2G145595] or LOC100383599 [GRMZM2G152958])) or (LOC100192900 [GRMZM2G165176] or (LOC541781 [GRMZM2G015132] and LOC541781 [GRMZM2G015132] and LOC103644210 [GRMZM2G082664]))

25. sn-Glycerol-3-phosphate:D-glucose 6-phosphotransferase
   D-Glucose + sn-Glycerol 3-phosphate → D-Glucose 6-phosphate + Glycerol  (cytoplasm)

26. 2-acylglycerol acylhydrolase
   H2O + 2-Acylglycerol ⇌ H+ + Glycerol + Fatty acid  (cytoplasm)
   Genes: (LOC100285945 [GRMZM2G132903] and LOC100285945 [GRMZM2G132903]) or LOC100283153 [GRMZM2G033491] or LOC100284299 [GRMZM2G094655]

27. rxn11883
   1-Hydroxyalkyl-sn-glycerol ⇌ Aldehyde + Glycerol  (cytoplasm)

28. Aldehyde:NAD+ oxidoreductase
   H2O + NAD+ + Aldehyde ⇌ NADH + Carboxylate + 2 H+  (cytoplasm)
   Genes: LOC100191562 [GRMZM2G065635]

29. N-Acyl-L-amino-acid amidohydrolase
   H2O + N-Acyl-L-amino acid ⇌ Carboxylate + L-Amino acid  (cytoplasm)
   Genes: LOC103632406 [GRMZM2G170734] or LOC100191887 [GRMZM2G127421]

30. Phosphatidylcholine 2-acylhydrolase
   H2O + Phosphatidylcholine ⇌ Carboxylate + H+ + 1-Acyl-sn-glycero-3-phosphocholine  (cytoplasm)
   Genes: LOC100282753 [GRMZM2G126682] and LOC100192647 [GRMZM2G075701] and GRMZM2G014789

31. Phosphatidylcholine 1-acylhydrolase
   Carboxylate + H+ + 2-Acyl-sn-glycero-3-phosphocholine → H2O + Phosphatidylcholine  (cytoplasm)

32. 1,2-Diacyl-3-beta-D-galactosyl-sn-glycerol acylhydrolase
   2 H2O + 1,2-Diacyl-3-beta-D-galactosyl-sn-glycerol ⇌ 2 Carboxylate + 2 H+ + 3-beta-D-Galactosyl-sn-glycerol  (cytoplasm)
   Genes: LOC100282424 [GRMZM2G053322]

33. Galactosylglycerol galactohydrolase
   H2O + 3-beta-D-Galactosyl-sn-glycerol → Glycerol + Galactose  (cytoplasm)
   Genes: AC191387.3_FG [AC191387_DOT_3_FG]

34. Glyceroltrilinolate_synthesis_c
   Glycerol + Linoleate → 3 H2O + Glyceroltrilinolate  (cytoplasm)

35. Lipid_synthesis_c
   1.035 Glyceroltrilinolate + 0.157 Glyceroltrilinoleate + 1.466 Glyceroltrioleate + 0.373 Glyceroltripalmitate + 0.034 Glyceroltripalmitoleate + 0.093 Glyceroltristearate → a lipid  (cytoplasm)

36. Biomass synthesis
   30 ATP + 4.415 a carbohydrate + 0.453 Lignin + 0.079 a lipid + 1.305 Materials + 1.757 Nitrogenous[c]ompounds + 0.339 Organic_acids → Biomass + 30 ADP + 30 Orthophosphate  (cytoplasm)

37. Glyceroltrilinoleate_synthesis_c
   Glycerol + (9Z,12Z,15Z)-Octadecatrienoic acid → 3 H2O + Glyceroltrilinoleate  (cytoplasm)

38. Glyceroltrioleate_synthesis_c
   Glycerol + (9Z)-Octadecenoic acid → 3 H2O + Glyceroltrioleate  (cytoplasm)

39. Glyceroltripalmitate_synthesis_c
   Glycerol + Hexadecanoic acid → 3 H2O + Glyceroltripalmitate  (cytoplasm)

40. Glyceroltripalmitoleate_synthesis_c
   Glycerol + (9Z)-Hexadecenoic acid → 3 H2O + Glyceroltripalmitoleate  (cytoplasm)

41. Glyceroltristearate_synthesis_c
   Glycerol + Octadecanoic acid → 3 H2O + Glyceroltristearate  (cytoplasm)

42. 2-oxo-acid carboxy-lyase (aldehyde-forming)
   H+ + 2-Oxo acid ⇌ CO2 + Aldehyde  (cytoplasm)
   Genes: LOC100280178 [GRMZM2G134251] or LOC103630365 [GRMZM2G121514]

43. rxn00625
   Sulfur + Sulfite ⇌ Thiosulfate  (cytoplasm)
   Genes: LOC103638611 [GRMZM2G138248]

44. Glycerone phosphate phosphohydrolase
   H2O + Glycerone phosphate ⇌ Orthophosphate + Glycerone  (cytoplasm)
   Genes: LOC732747 [GRMZM2G003853]

45. ATP:D-ribose-5-phosphate 1-phosphotransferase
   ATP + D-Ribose 5-phosphate ⇌ ADP + 2 H+ + D-Ribose 1,5-bisphosphate  (cytoplasm)
   Genes: LOC100273486 [GRMZM2G344476]

46. ADP:D-ribose-5-phosphate adenylyltransferase
   ADP + H+ + D-Ribose 5-phosphate ⇌ Orthophosphate + ADP-ribose  (cytoplasm)
   Genes: NP_001152224

47. D-ribose aldose-ketose-isomerase
   D-Ribulose → D-Ribose  (cytoplasm)
   Genes: LOC100274274 [GRMZM2G140817] or LOC100274274 [GRMZM2G140817] or LOC100274274 [GRMZM2G140817]

48. Carbohydrate_synthesis_c
   0.278 D-Glucose + 0.146 Sucrose + 0.111 D-Fructose + 0.067 D-Ribose + 0.055 D-Galactose + 0.055 D-Mannose + 0.086 UDP-D-galacturonate + 2.33 Hemicellulose → a carbohydrate  (cytoplasm)

49. Lactose galactohydrolase
   H2O + Lactose ⇌ D-Glucose + D-Galactose  (cytoplasm)
   Genes: LOC542549 [GRMZM2G057000]

50. Hemicellulose_synthesis_c
   3.253 D-Glucose + 0.144 D-Galactose + 0.3 D-Mannose + 1.248 D-Xylose + 0.166 D-Glucuronate + 0.548 D-Arabinose + 0.166 D-Galacturonate → Hemicellulose  (cytoplasm)

51. Ferredoxin:NADP+ oxidoreductase
   5 NADP+ + 5 H+ + 3 Reduced ferredoxin ⇌ 5 NADPH + 3 Oxidized ferredoxin  (plastid)
   Genes: GRMZM2G408476 and LOC100272953 [GRMZM2G116872]

52. R01222_c
   5,10-Methylenetetrahydrofolate + FADH2 ⇌ FAD + 5-Methyltetrahydrofolate  (cytoplasm)
   Genes: LOC103634608 [GRMZM2G124209] or LOC103634608 [GRMZM2G124209]

53. citrate hydroxymutase
   Citrate ⇌ Isocitrate  (cytoplasm)
   Genes: LOC541911 [GRMZM2G021846]

54. citrate hydroxymutase
   Citrate ⇌ Isocitrate  (mitochondrion)
   Genes: LOC100382182 [GRMZM2G059151]

55. dATP:D-mannose 6-phosphotransferase
   H+ + dADP + D-Mannose 6-phosphate → dATP + D-Mannose  (cytoplasm)
   Genes: LOC103631986 [GRMZM2G174766] and LOC100381639 [GRMZM2G161792] and LOC100191328 [GRMZM2G056252] and LOC100282744 [GRMZM2G064701] and LOC100283566 [GRMZM2G354558] and LOC100281245 [GRMZM2G129209] and LOC100273207 [GRMZM2G169261]

56. Nucleic_acid_synthesis_c
   0.246 ATP + 0.239 GTP + 0.259 CTP + 0.258 UTP + 0.254 dATP + 0.246 dGTP + 0.268 dCTP + 0.259 dTTP → Nucleic_acids  (cytoplasm)

57. Nitrogenous_compound_synthesis_c
   0.781 Amino_acids + 0.061 Nucleic_acids + 6.799 Protein → Nitrogenous[c]ompounds  (cytoplasm)

58. R08718_c
   H2O + Glycan (G00595_c) ⇌ D-Mannose + Glycan (G00971_c)  (cytoplasm)

59. (S)-2-Hydroxy-acid:oxygen 2-oxidoreductase
   Oxygen + (S)-2-Hydroxy acid ⇌ H2O2 + 2-Oxo acid  (cytoplasm)
   Genes: LOC100282748 [GRMZM2G130440]

60. L-aspartate:2-oxo acid aminotransferase
   L-Aspartate + 2-Oxo acid ⇌ Oxaloacetate + alpha-Amino acid  (cytoplasm)
   Genes: LOC100282241 [GRMZM2G035620]

61. Oxaloacetate keto-enol-isomerase
   Oxaloacetate ⇌ 2-Hydroxyethylenedicarboxylate  (cytoplasm)
   Genes: LOC100273486 [GRMZM2G344476]

62. Organic_acid_synthesis_c
   1.515 Oxaloacetate + 0.676 Glyoxylate + 0.746 (S)-Malate + 1.562 Citrate + 0.555 Oxalate + 1.724 cis-Aconitate → Organic_acids  (cytoplasm)

63. R01679_c
   Orthophosphate + Lactose → H2O + Lactose 6-phosphate  (cytoplasm)
   Genes: LOC100273311 [GRMZM2G094712] or LOC100273311 [GRMZM2G094712]

64. Dihydrolipoamide:NAD+ oxidoreductase
   NAD+ + Dihydrolipoamide ⇌ NADH + H+ + Lipoamide  (cytoplasm)
   Genes: (LOC100501810 [GRMZM2G062151] or AC209987.4_FG002 [AC209987_DOT_4_FG002] or LOC103635008 [GRMZM2G075161] or LOC100194166 [GRMZM2G159353] or LOC100194166 [GRMZM2G159353] or LOC103636404 [GRMZM2G470442] or LOC103635008 [GRMZM2G075161] or LOC100384722 [GRMZM2G143235] or LOC100194166 [GRMZM2G159353] or LOC100194166 [GRMZM2G159353] or LOC100194166 [GRMZM2G159353] or LOC100194166 [GRMZM2G159353] or LOC100194166 [GRMZM2G159353] or LOC100194166 [GRMZM2G159353] or LOC100194166 [GRMZM2G159353] or LOC100194166 [GRMZM2G159353] or LOC100194166 [GRMZM2G159353] or LOC100194166 [GRMZM2G159353] or LOC100194166 [GRMZM2G159353] or LOC100194166 [GRMZM2G159353] or LOC100194166 [GRMZM2G159353] or LOC100194166 [GRMZM2G159353] or LOC100194166 [GRMZM2G159353] or LOC100193331 [GRMZM2G103773] or LOC100194166 [GRMZM2G159353] or LOC100281654 [GRMZM2G140915] or LOC100194166 [GRMZM2G159353] or LOC100194166 [GRMZM2G159353] or LOC100194166 [GRMZM2G159353] or GRMZM2G058925 or LOC100280087 [GRMZM2G015542] or LOC103635008 [GRMZM2G075161] or LOC103638801 [GRMZM2G013956] or LOC103638801 [GRMZM2G013956] or LOC103632819 [GRMZM2G431288] or GRMZM2G013357 or GRMZM2G013357 or GRMZM2G013357 or GRMZM2G013357 or GRMZM2G013357 or GRMZM2G013357 or GRMZM2G013357 or GRMZM2G013357 or GRMZM2G013357 or LOC100193602 [GRMZM2G057086] or LOC100193602 [GRMZM2G057086] or LOC100272666 [GRMZM2G012391] or LOC100126887 [GRMZM2G167986] or LOC100501739 [GRMZM2G013082] or LOC103635008 [GRMZM2G075161] or LOC103635008 [GRMZM2G075161] or LOC100194166 [GRMZM2G159353] or LOC100194166 [GRMZM2G159353] or LOC100194166 [GRMZM2G159353] or LOC100194166 [GRMZM2G159353] or GRMZM2G013357 or LOC100193331 [GRMZM2G103773] or LOC103635008 [GRMZM2G075161] or LOC100273063 [GRMZM2G070109] or GRMZM2G013357 or LOC100194166 [GRMZM2G159353] or LOC100273463 [GRMZM2G350020]) or AC205536.3_FG003 [AC205536_DOT_3_FG003] or LOC100191305 [GRMZM2G004161] or LOC103646156 [GRMZM2G078373] or AC210173.4_FG005 [AC210173_DOT_4_FG005] or LOC100384722 [GRMZM2G143235] or LOC100193331 [GRMZM2G103773] or GRMZM2G012966

65. 4-Aminobenzoate carboxy-lyase
   H+ + 4-Aminobenzoate ⇌ CO2 + Aniline  (cytoplasm)
   Genes: LOC100273354 [GRMZM2G162748] and LOC100273026 [GRMZM2G038365]

66. (S)-dihydroorotate:NADP+ oxidoreductase
   NADP+ + (S)-Dihydroorotate → NADPH + H+ + Orotate  (cytoplasm)
   Genes: (LOC100191513 [GRMZM2G088689] and LOC100273293 [GRMZM2G037614] and LOC100273293 [GRMZM2G037614] and LOC100191513 [GRMZM2G088689]) or LOC100191513 [GRMZM2G088689]

67. L-Kynurenine:glyoxylote aminotransferase (cyclizing)
   Glyoxylate + L-Kynurenine ⇌ Glycine + 4-(2-Aminophenyl)-2,4-dioxobutanoate  (cytoplasm)
   Genes: LOC100282908 [GRMZM2G064163] or LOC100282908 [GRMZM2G064163]

68. Amioacid_synthesis_c
   0.378 L-Glutamate + 0.74 Glycine + 0.624 L-Alanine + 0.38 L-Lysine + 0.417 L-Aspartate + 0.319 L-Arginine + 0.529 L-Serine + 0.372 L-Methionine + 0.272 L-Tryptophan + 0.336 L-Phenylalanine + 0.307 L-Tyrosine + 0.423 L-Leucine + 0.358 L-Histidine + 0.483 L-Proline + 0.474 L-Valine + 0.467 L-Threonine + 0.423 L-Isoleucine + 0.231 L-Cystine → Amino_acids  (cytoplasm)

69. Protein_synthesis_c
   1.527 L-Glutamate + 0.044 Glycine + 1.153 L-Alanine + 5.71e-05 L-Lysine + 0.414 L-Aspartate + 0.096 L-Arginine + 0.612 L-Serine + 0.123 L-Methionine + 0.004 L-Tryptophan + 0.313 L-Phenylalanine + 0.244 L-Tyrosine + 1.509 L-Leucine + 0.091 L-Histidine + 0.762 L-Proline + 0.249 L-Valine + 0.175 L-Threonine + 0.464 L-Isoleucine + 0.031 L-Cystine → Protein  (cytoplasm)

70. hyprxn
   Glycine → product  (cytoplasm)

71. R02086_c
   N-Acetyl-D-glucosamine 6-phosphate ⇌ N-Acetyl-D-glucosamine 1-phosphate  (cytoplasm)
   Genes: LOC100283818 [GRMZM2G095400]

72. R00415_c
   UTP + N-Acetyl-D-glucosamine 1-phosphate ⇌ Diphosphate + UDP-N-acetyl-D-glucosamine  (cytoplasm)
   Genes: AT5G62530

73. R05027_c
   UDP-N-acetyl-D-glucosamine + C05888 → UDP + C05889  (cytoplasm)
   Genes: LOC100381655 [GRMZM2G098875] and GRMZM2G055452 and LOC100273302 [GRMZM2G355906] and LOC100284394 [GRMZM2G017110] and LOC100284551 [GRMZM2G101069]

74. R05028_c
   ATP + NH3 + C05889 → ADP + Orthophosphate + C05890  (cytoplasm)

75. UDPglucose:sterol 3-O-beta-D-glucosyltransferase
   UDP-glucose + Sterol ⇌ UDP + H+ + Sterol 3-beta-D-glucoside  (cytoplasm)
   Genes: AC209374.4_FG [AC209374_DOT_4_FG]

76. Polynucleotide 3'-phosphohydrolase
   H2O + 3'-Phosphopolynucleotide ⇌ Orthophosphate + Polynucleotide  (cytoplasm)
   Genes: LOC100281708 [GRMZM2G167156]

77. NADPH2:quinone oxidoreductase
   NADPH + H+ + 2 Quinone ⇌ NADP+ + 2 Semiquinone  (cytoplasm)
   Genes: AC203966.5_FG005 [AC203966_DOT_5_FG005] or AC203966.5_FG005 [AC203966_DOT_5_FG005] or AC203966.5_FG005 [AC203966_DOT_5_FG005]

78. Ubiquitin-C-terminal-thiolester hydrolase
   H2O + Ubiquitin C-terminal thiolester ⇌ Thiol + Ubiquitin  (cytoplasm)
   Genes: met2 [GRMZM2G025592] or (LOC103632028 [GRMZM2G333916] and LOC103632028 [GRMZM2G333916]) or LOC103632028 [GRMZM2G333916] or LOC103632028 [GRMZM2G333916]

79. Ubiquitin:protein-lysine N -ligase (AMP-forming)
   ATP + Ubiquitin + Protein lysine ⇌ Diphosphate + AMP + Protein N-ubiquityllysine  (cytoplasm)
   Genes: LOC103630432 [GRMZM2G059285]

80. Ubiquitin-C-terminal-thiolester hydrolase
   H2O + Ubiquitin C-terminal thiolester ⇌ Thiol + Ubiquitin  (mitochondrion)
   Genes: LOC100216664 [GRMZM2G006119]

81. R02435_c
   3'-Phosphoadenylyl sulfate + 2-Aminoacrylate → Adenosine 3',5'-bisphosphate + L-Cysteate  (cytoplasm)
   Genes: LOC100383569 [GRMZM2G136283]

82. Adenosine 3',5'-bisphosphate 3'-phosphohydrolase
   H2O + Adenosine 3',5'-bisphosphate ⇌ Orthophosphate + AMP  (cytoplasm)
   Genes: LOC100383569 [GRMZM2G136283]

83. 3'-phosphoadenylyl-sulfate:desulfoglucosinolate sulfotransferase
   3'-Phosphoadenylyl sulfate + desulfo-Glucosinolate ⇌ Adenosine 3',5'-bisphosphate + H+ + Glucosinolate  (cytoplasm)
   Genes: GRMZM2G062056

84. 3-hydroxyphenylacetate,NADH:oxygen oxidoreductase (6-hydroxylating)
   NADH + Oxygen + H+ + 3-Hydroxyphenylacetate ⇌ H2O + NAD+ + Homogentisate  (cytoplasm)
   Genes: LOC100384405 [GRMZM2G051276]

85. rxn01931
   H+ + 3-Hydroxyanthranilate ⇌ CO2 + 2-Aminophenol  (cytoplasm)
   Genes: LOC100191875 [GRMZM2G112728] or LOC100285808 [GRMZM2G097283] or LOC100191875 [GRMZM2G112728] or LOC100192579 [GRMZM2G033219] or LOC100274057 [GRMZM2G178859]

86. R02771_c
   dTDP-glucose → H2O + C00687  (cytoplasm)

87. nitrile,NADPH:oxygen oxidoreductase
   NADPH + Oxygen + 2 H+ + Nitrile ⇌ H2O + NADP+ + Cyanohydrin  (cytoplasm)
   Genes: LOC732800 [GRMZM2G165390]

88. Cyanohydrin aldehyde-lyase (cyanide-forming)
   Cyanohydrin → Aldehyde + Cyanide  (cytoplasm)
   Genes: LOC542264 [GRMZM2G079381]

89. Cyanohydrin ketone-lyase
   Cyanohydrin → Cyanide + Ketone  (cytoplasm)
   Genes: GRMZM2G041249

90. UDPglucose:(S)-4-hydroxymandelonitrile beta-D-glucosyltransferase
   UDP-glucose + Cyanohydrin ⇌ UDP + H+ + Cyanoglycoside  (cytoplasm)
   Genes: LOC103646265 [GRMZM2G075145]

91. D-O-Phosphoserine phosphohydrolase
   H2O + H+ + D-O-Phosphoserine ⇌ Orthophosphate + D-Serine  (cytoplasm)
   Genes: LOC100191875 [GRMZM2G112728]

92. ATP:Caldesmon phosphotransferase (Ca2+/calmodulin-dependent)
   ATP + Caldesmon ⇌ ADP + Caldesmon phosphate  (cytoplasm)
   Genes: LOC100283590 [GRMZM2G007489] or LOC100191192 [GRMZM2G143955] or LOC100273486 [GRMZM2G344476]

93. 2-Propyn-1-al:NAD+ oxidoreductase
   H2O + NAD+ + 2-Propyn-1-al → NADH + 2 H+ + Propynoate  (cytoplasm)

94. rxn02135
   FAD + Sphinganine ⇌ Sphingosine + FADH2  (cytoplasm)
   Genes: LOC541968 [GRMZM2G135893] or LOC100272844 [GRMZM2G012479] or LOC541968 [GRMZM2G135893] or LOC100283257 [GRMZM2G329144] or LOC541968 [GRMZM2G135893] or LOC541968 [GRMZM2G135893] or LOC100272844 [GRMZM2G012479]

95. dTDPglucose 4-epimerase
   dTDP-glucose ⇌ dTDP-galactose  (cytoplasm)
   Genes: LOC100280306 [GRMZM2G046748]

96. tRNA-uridine uracilmutase
   tRNA uridine ⇌ tRNA pseudouridine  (mitochondrion)
   Genes: ACG37110 and ACR38079 and NP_001148222

97. ATP:protamine O-phosphotransferase
   ATP + Protamine ⇌ ADP + O-Phosphoprotamine  (cytoplasm)
   Genes: LOC100216664 [GRMZM2G006119]

98. ATP:tau-protein O-phosphotransferase
   ATP + tau-Protein ⇌ ADP + O-Phospho-tau-protein  (cytoplasm)
   Genes: LOC100284817 [GRMZM2G300801]

99. tRNA-guanine:queuine tRNA-ribosyltransferase
   Queuine + tRNA guanine ⇌ Guanine + tRNA queuine  (cytoplasm)
   Genes: LOC100285945 [GRMZM2G132903] and LOC100285945 [GRMZM2G132903]

100. S-Adenosyl-L-methionine:mRNA (guanine-N7-)-methyltransferase
   S-Adenosyl-L-methionine + G(5')pppR-RNA ⇌ S-Adenosyl-L-homocysteine + m7G(5')pppR-RNA  (cytoplasm)
   Genes: LOC542093 [GRMZM2G111225] or LOC542093 [GRMZM2G111225] or LOC542573 [GRMZM2G178517]

101. S-Adenosyl-L-methionine:protein-L-isoaspartate O-methyltransferase
   S-Adenosyl-L-methionine + Protein L-isoaspartate ⇌ S-Adenosyl-L-homocysteine + Protein L-isoaspartate methyl ester  (cytoplasm)
   Genes: LOC100280420 [GRMZM2G431708] or LOC100273876 [GRMZM2G041694]

102. S-Adenosyl-L-methionine:histone-arginine Nw-methyltransferase
   S-Adenosyl-L-methionine + Histone L-arginine ⇌ S-Adenosyl-L-homocysteine + Histone N(omega)-methyl-L-arginine  (cytoplasm)
   Genes: LOC100279709 [GRMZM2G105755] or LOC100283446 [GRMZM2G003038] or LOC100284053 [GRMZM2G136599] or AC198353.5_FG004 [AC198353_DOT_5_FG004] or LOC100274531 [GRMZM2G160752] or LOC100273522 [GRMZM2G037624] or LOC100283446 [GRMZM2G003038]

103. S-Adenosyl-L-methionine:2-(3-carboxy-3-aminopropyl)-L-histidine methyltransferase
   S-Adenosyl-L-methionine + Peptide 2-[3-carboxy-3-(dimethylammonio)propyl]-L-histidine ⇌ S-Adenosyl-L-homocysteine + Peptide diphthine  (cytoplasm)
   Genes: LOC100280714 [GRMZM2G022563]

104. ATP:5'-dephosphopolynucleotide 5'-phosphotransferase
   ATP + 5'-Dephospho-DNA ⇌ ADP + 2 H+ + 5'-Phospho-DNA  (cytoplasm)
   Genes: LOC100279709 [GRMZM2G105755] or LOC100283446 [GRMZM2G003038] or LOC100284053 [GRMZM2G136599] or AC198353.5_FG004 [AC198353_DOT_5_FG004] or LOC100274531 [GRMZM2G160752] or LOC100273522 [GRMZM2G037624] or LOC100283446 [GRMZM2G003038]

105. Tetradecanoyl-CoA:glycylpeptide N-tetradecanoyltransferase
   Glycylpeptide + Tetradecanoyl-CoA ⇌ CoA + N-Tetradecanoylglycylpeptide  (cytoplasm)
   Genes: LOC100191523 [GRMZM2G113873]

106. R04004_c
   NADP+ + 4-Coumaryl alcohol ⇌ NADPH + 4-Hydroxycinnamyl aldehyde  (cytoplasm)
   Genes: LOC542093 [GRMZM2G111225] or LOC542093 [GRMZM2G111225] or LOC542573 [GRMZM2G178517]

107. R04008_c
   CO2 + 4-Guanidinobutanal ⇌ C05935  (cytoplasm)
   Genes: LOC100191152 [GRMZM2G085926]

108. peptide-L-methionine:thioredoxin-disulfide S-oxidoreductase [L-methionine (S)-S-oxide-forming]
   H2O + Thioredoxin disulfide + Peptide-L-methionine ⇌ Thioredoxin + Peptide-L-methionine (S)-S-oxide  (cytoplasm)
   Genes: LOC100274341 [GRMZM2G143357]